iECD_1391: Cell Envelope Biosynthesis
Organism: Escherichia coli BL21(DE3)
133 reactions and 52 genes.

reaction | equation | compartment | EC | gene rule | PMID
3OAR40: 3-oxoacyl-[acyl-carrier-protein] reductase (n-C4:0) | Acetoacetyl-ACP + H+ + Nicotinamide adenine dinucleotide phosphate - reduced <-> (3R)-3-Hydroxyacyl-[acyl-carrier protein] + Nicotinamide adenine dinucleotide phosphate | cytosol | 1.1.1.100 | fabG [ECD_01089] | -
3HAD40: 3-hydroxyacyl-[acyl-carrier-protein] dehydratase (n-C4:0) | (3R)-3-Hydroxyacyl-[acyl-carrier protein] -> But-2-enoyl-[acyl-carrier protein] + H2O | cytosol | 4.2.1.58 | fabA [ECD_00958] or fabZ [ECD_00178] | -
EAR40x: Enoyl-[acyl-carrier-protein] reductase (NADH) (n-C4:0) | But-2-enoyl-[acyl-carrier protein] + H+ + Nicotinamide adenine dinucleotide - reduced -> Butyryl-ACP (n-C4:0ACP) + Nicotinamide adenine dinucleotide | cytosol | 2.3.1.- | fabI [ECD_01265] | -
3OAS60: 3-oxoacyl-[acyl-carrier-protein] synthase (n-C6:0) | Butyryl-ACP (n-C4:0ACP) + H+ + Malonyl-[acyl-carrier protein] -> 3-Oxohexanoyl-[acyl-carrier protein] + Acyl carrier protein + CO2 | cytosol | 2.3.1.86 | fabF [ECD_01091] or fabB [ECD_02248] | -
3OAR60: 3-oxoacyl-[acyl-carrier-protein] reductase (n-C6:0) | 3-Oxohexanoyl-[acyl-carrier protein] + H+ + Nicotinamide adenine dinucleotide phosphate - reduced <-> (R)-3-Hydroxyhexanoyl-[acyl-carrier protein] + Nicotinamide adenine dinucleotide phosphate | cytosol | 2.3.1.86, 2.3.1.-, 2.3.1.85, 1.1.1.100 | fabG [ECD_01089] | -
3HAD60: 3-hydroxyacyl-[acyl-carrier-protein] dehydratase (n-C6:0) | (R)-3-Hydroxyhexanoyl-[acyl-carrier protein] -> H2O + Trans-Hex-2-enoyl-[acyl-carrier protein] | cytosol | 2.3.1.85, 4.2.1.58, 2.3.1.86, 4.2.1.59, 2.3.1.- | fabA [ECD_00958] or fabZ [ECD_00178] | -
EAR60x: Enoyl-[acyl-carrier-protein] reductase (NADH) (n-C6:0) | H+ + Nicotinamide adenine dinucleotide - reduced + Trans-Hex-2-enoyl-[acyl-carrier protein] -> Hexanoyl-ACP (n-C6:0ACP) + Nicotinamide adenine dinucleotide | cytosol | 2.3.1.- | fabI [ECD_01265] | -
3OAS80: 3-oxoacyl-[acyl-carrier-protein] synthase (n-C8:0) | H+ + Hexanoyl-ACP (n-C6:0ACP) + Malonyl-[acyl-carrier protein] -> 3-Oxooctanoyl-[acyl-carrier protein] + Acyl carrier protein + CO2 | cytosol | 2.3.1.86 | fabB [ECD_02248] or fabF [ECD_01091] | -
3OAR80: 3-oxoacyl-[acyl-carrier-protein] reductase (n-C8:0) | 3-Oxooctanoyl-[acyl-carrier protein] + H+ + Nicotinamide adenine dinucleotide phosphate - reduced <-> (R)-3-Hydroxyoctanoyl-[acyl-carrier protein] + Nicotinamide adenine dinucleotide phosphate | cytosol | 2.3.1.86, 2.3.1.-, 2.3.1.85, 1.1.1.100 | fabG [ECD_01089] | -
3HAD80: 3-hydroxyacyl-[acyl-carrier-protein] dehydratase (n-C8:0) | (R)-3-Hydroxyoctanoyl-[acyl-carrier protein] -> H2O + Trans-Oct-2-enoyl-[acyl-carrier protein] | cytosol | 2.3.1.85, 4.2.1.58, 2.3.1.86, 4.2.1.61, 4.2.1.59, 2.3.1.- | fabA [ECD_00958] or fabZ [ECD_00178] | -
EAR80x: Enoyl-[acyl-carrier-protein] reductase (NADH) (n-C8:0) | H+ + Nicotinamide adenine dinucleotide - reduced + Trans-Oct-2-enoyl-[acyl-carrier protein] -> Nicotinamide adenine dinucleotide + Octanoyl-ACP (n-C8:0ACP) | cytosol | 2.3.1.- | fabI [ECD_01265] | -
3OAS100: 3-oxoacyl-[acyl-carrier-protein] synthase (n-C10:0) | H+ + Malonyl-[acyl-carrier protein] + Octanoyl-ACP (n-C8:0ACP) -> 3-Oxodecanoyl-[acyl-carrier protein] + Acyl carrier protein + CO2 | cytosol | 2.3.1.86 | fabB [ECD_02248] or fabF [ECD_01091] | -
3OAR100: 3-oxoacyl-[acyl-carrier-protein] reductase (n-C10:0) | 3-Oxodecanoyl-[acyl-carrier protein] + H+ + Nicotinamide adenine dinucleotide phosphate - reduced <-> (R)-3-Hydroxydecanoyl-[acyl-carrier protein] + Nicotinamide adenine dinucleotide phosphate | cytosol | 2.3.1.86, 2.3.1.-, 2.3.1.85, 1.1.1.100 | fabG [ECD_01089] | -
3HAD100: 3-hydroxyacyl-[acyl-carrier-protein] dehydratase (n-C10:0) | (R)-3-Hydroxydecanoyl-[acyl-carrier protein] -> H2O + Trans-Dec-2-enoyl-[acyl-carrier protein] | cytosol | 2.3.1.85, 4.2.1.58, 4.2.1.60, 2.3.1.86, 4.2.1.61, 4.2.1.59, 2.3.1.- | fabA [ECD_00958] or fabZ [ECD_00178] | -
EAR100x: Enoyl-[acyl-carrier-protein] reductase (NADH) (n-C10:0) | H+ + Nicotinamide adenine dinucleotide - reduced + Trans-Dec-2-enoyl-[acyl-carrier protein] -> Decanoyl-ACP (n-C10:0ACP) + Nicotinamide adenine dinucleotide | cytosol | 2.3.1.- | fabI [ECD_01265] | -
3OAS120: 3-oxoacyl-[acyl-carrier-protein] synthase (n-C12:0) | Decanoyl-ACP (n-C10:0ACP) + H+ + Malonyl-[acyl-carrier protein] -> 3-Oxododecanoyl-[acyl-carrier protein] + Acyl carrier protein + CO2 | cytosol | 2.3.1.86 | fabF [ECD_01091] or fabB [ECD_02248] | -
3OAR120: 3-oxoacyl-[acyl-carrier-protein] reductase (n-C12:0) | 3-Oxododecanoyl-[acyl-carrier protein] + H+ + Nicotinamide adenine dinucleotide phosphate - reduced <-> (R)-3-Hydroxydodecanoyl-[acyl-carrier protein] + Nicotinamide adenine dinucleotide phosphate | cytosol | 2.3.1.86, 2.3.1.-, 2.3.1.85, 1.1.1.100 | fabG [ECD_01089] | -
3HAD120: 3-hydroxyacyl-[acyl-carrier-protein] dehydratase (n-C12:0) | (R)-3-Hydroxydodecanoyl-[acyl-carrier protein] -> H2O + Trans-Dodec-2-enoyl-[acyl-carrier protein] | cytosol | 2.3.1.85, 4.2.1.58, 4.2.1.60, 2.3.1.86, 4.2.1.61, 4.2.1.59, 2.3.1.- | fabZ [ECD_00178] or fabA [ECD_00958] | -
EAR120x: Enoyl-[acyl-carrier-protein] reductase (NADH) (n-C12:0) | H+ + Nicotinamide adenine dinucleotide - reduced + Trans-Dodec-2-enoyl-[acyl-carrier protein] -> Dodecanoyl-ACP (n-C12:0ACP) + Nicotinamide adenine dinucleotide | cytosol | 2.3.1.- | fabI [ECD_01265] | -
3OAS140: 3-oxoacyl-[acyl-carrier-protein] synthase (n-C14:0) | Dodecanoyl-ACP (n-C12:0ACP) + H+ + Malonyl-[acyl-carrier protein] -> 3-Oxotetradecanoyl-[acyl-carrier protein] + Acyl carrier protein + CO2 | cytosol | 2.3.1.86 | fabB [ECD_02248] or fabF [ECD_01091] | -
3OAR140: 3-oxoacyl-[acyl-carrier-protein] reductase (n-C14:0) | 3-Oxotetradecanoyl-[acyl-carrier protein] + H+ + Nicotinamide adenine dinucleotide phosphate - reduced <-> (R)-3-Hydroxytetradecanoyl-[acyl-carrier protein] + Nicotinamide adenine dinucleotide phosphate | cytosol | 2.3.1.86, 2.3.1.-, 2.3.1.85, 1.1.1.100 | fabG [ECD_01089] | -
3HAD140: 3-hydroxyacyl-[acyl-carrier-protein] dehydratase (n-C14:0) | (R)-3-Hydroxytetradecanoyl-[acyl-carrier protein] -> H2O + Trans-Tetradec-2-enoyl-[acyl-carrier protein] | cytosol | 2.3.1.85, 2.3.1.86, 4.2.1.61, 4.2.1.59, 2.3.1.- | fabA [ECD_00958] or fabZ [ECD_00178] | -
EAR140x: Enoyl-[acyl-carrier-protein] reductase (NADH) (n-C14:0) | H+ + Nicotinamide adenine dinucleotide - reduced + Trans-Tetradec-2-enoyl-[acyl-carrier protein] -> Myristoyl-ACP (n-C14:0ACP) + Nicotinamide adenine dinucleotide | cytosol | 2.3.1.- | fabI [ECD_01265] | -
3OAS160: 3-oxoacyl-[acyl-carrier-protein] synthase (n-C16:0) | H+ + Malonyl-[acyl-carrier protein] + Myristoyl-ACP (n-C14:0ACP) -> 3-Oxohexadecanoyl-[acyl-carrier protein] + Acyl carrier protein + CO2 | cytosol | 2.3.1.86 | fabB [ECD_02248] or fabF [ECD_01091] | -
3OAR160: 3-oxoacyl-[acyl-carrier-protein] reductase (n-C16:0) | 3-Oxohexadecanoyl-[acyl-carrier protein] + H+ + Nicotinamide adenine dinucleotide phosphate - reduced <-> R-3-hydroxypalmitoyl-[acyl-carrier protein] + Nicotinamide adenine dinucleotide phosphate | cytosol | 2.3.1.86, 2.3.1.-, 2.3.1.85, 1.1.1.100 | fabG [ECD_01089] | -
3HAD160: 3-hydroxyacyl-[acyl-carrier-protein] dehydratase (n-C16:0) | R-3-hydroxypalmitoyl-[acyl-carrier protein] -> H2O + Trans-Hexadec-2-enoyl-[acyl-carrier protein] | cytosol | 2.3.1.85, 2.3.1.86, 4.2.1.61, 4.2.1.59, 2.3.1.- | fabA [ECD_00958] or fabZ [ECD_00178] | -
EAR160x: Enoyl-[acyl-carrier-protein] reductase (NADH) (n-C16:0) | H+ + Nicotinamide adenine dinucleotide - reduced + Trans-Hexadec-2-enoyl-[acyl-carrier protein] -> Nicotinamide adenine dinucleotide + Palmitoyl-ACP (n-C16:0ACP) | cytosol | 1.3.1.9 | fabI [ECD_01265] | -
3OAS180: 3-oxoacyl-[acyl-carrier-protein] synthase (n-C18:0) | H+ + Malonyl-[acyl-carrier protein] + Palmitoyl-ACP (n-C16:0ACP) -> 3-Oxooctadecanoyl-[acyl-carrier protein] + Acyl carrier protein + CO2 | cytosol | 2.3.1.41 | fabF [ECD_01091] or fabB [ECD_02248] | -
3OAR180: 3-oxoacyl-[acyl-carrier-protein] reductase (n-C18:0) | 3-Oxooctadecanoyl-[acyl-carrier protein] + H+ + Nicotinamide adenine dinucleotide phosphate - reduced <-> (R)-3-Hydroxyoctadecanoyl-[acyl-carrier protein] + Nicotinamide adenine dinucleotide phosphate | cytosol | 1.1.1.100 | fabG [ECD_01089] | -
3HAD180: 3-hydroxyacyl-[acyl-carrier-protein] dehydratase (n-C18:0) | (R)-3-Hydroxyoctadecanoyl-[acyl-carrier protein] -> H2O + Trans-octadec-2-enoyl-[acyl-carrier protein] | cytosol | 4.2.1.61, 4.2.1.-, 2.3.1.- | fabA [ECD_00958] or fabZ [ECD_00178] | -
EAR180x: Enoyl-[acyl-carrier-protein] reductase (NADH) (n-C18:0) | H+ + Nicotinamide adenine dinucleotide - reduced + Trans-octadec-2-enoyl-[acyl-carrier protein] -> Nicotinamide adenine dinucleotide + Octadecanoyl-ACP (n-C18:0ACP) | cytosol | 1.3.1.9 | fabI [ECD_01265] | -
EAR180y: Enoyl-[acyl-carrier-protein] reductase (NADPH) (n-C18:0) | H+ + Nicotinamide adenine dinucleotide phosphate - reduced + Trans-octadec-2-enoyl-[acyl-carrier protein] -> Nicotinamide adenine dinucleotide phosphate + Octadecanoyl-ACP (n-C18:0ACP) | cytosol | 1.3.1.10 | fabI [ECD_01265] | -
AACPS2: Acyl-[acyl-carrier-protein] synthetase  (n-C14:1) | Acyl carrier protein + ATP + Tetradecenoate (n-C14:1) -> AMP + Diphosphate + Cis-tetradec-7-enoyl-[acyl-carrier protein] (n-C14:1) | cytosol | 6.2.1.20 | aas [ECD_02684] and acpP [ECD_01090] | -
3OAS161: 3-oxoacyl-[acyl-carrier-protein] synthase (n-C16:1) | H+ + Malonyl-[acyl-carrier protein] + Cis-tetradec-7-enoyl-[acyl-carrier protein] (n-C14:1) -> 3-oxo-cis-palm-9-eoyl-[acyl-carrier protein] + Acyl carrier protein + CO2 | cytosol | 2.3.1.41 | fabB [ECD_02248] | -
3OAR161: 3-oxoacyl-[acyl-carrier-protein] reductase (n-C16:1) | 3-oxo-cis-palm-9-eoyl-[acyl-carrier protein] + H+ + Nicotinamide adenine dinucleotide phosphate - reduced -> (R)-3-hydroxy-cis-palm-9-eoyl-[acyl-carrier protein] + Nicotinamide adenine dinucleotide phosphate | cytosol | 1.1.1.100 | fabG [ECD_01089] | -
3HAD161: 3-hydroxyacyl-[acyl-carrier-protein] dehydratase (n-C16:1) | (R)-3-hydroxy-cis-palm-9-eoyl-[acyl-carrier protein] -> H2O + Trans-3-cis-9-palmitoleoyl-[acyl-carrier protein] | cytosol | 4.2.1.61 | fabZ [ECD_00178] or fabA [ECD_00958] | -
EAR161x: Enoyl-[acyl-carrier-protein] reductase (NADH) (n-C16:1) | H+ + Nicotinamide adenine dinucleotide - reduced + Trans-3-cis-9-palmitoleoyl-[acyl-carrier protein] -> Cis-hexadec-9-enoyl-[acyl-carrier protein] (n-C16:1) + Nicotinamide adenine dinucleotide | cytosol | 1.3.1.9 | fabI [ECD_01265] | -
3OAS181: 3-oxoacyl-[acyl-carrier-protein] synthase (n-C18:1) | H+ + Cis-hexadec-9-enoyl-[acyl-carrier protein] (n-C16:1) + Malonyl-[acyl-carrier protein] -> 3-oxo-cis-vacc-11-enoyl-[acyl-carrier protein] + Acyl carrier protein + CO2 | cytosol | 2.3.1.179 | fabF [ECD_01091] | -
3OAR181: 3-oxoacyl-[acyl-carrier-protein] reductase (n-C18:1) | 3-oxo-cis-vacc-11-enoyl-[acyl-carrier protein] + H+ + Nicotinamide adenine dinucleotide phosphate - reduced -> (R)-3-hydroxy-cis-vacc-11-enoyl-[acyl-carrier protein] + Nicotinamide adenine dinucleotide phosphate | cytosol | 1.1.1.100 | fabG [ECD_01089] | -
3HAD181: 3-hydroxyacyl-[acyl-carrier-protein] dehydratase (n-C18:1) | (R)-3-hydroxy-cis-vacc-11-enoyl-[acyl-carrier protein] -> H2O + Trans-3-cis-11-vacceoyl-[acyl-carrier protein] | cytosol | 4.2.1.61 | fabA [ECD_00958] or fabZ [ECD_00178] | -
EAR181x: Enoyl-[acyl-carrier-protein] reductase (NADH) (n-C18:1) | H+ + Nicotinamide adenine dinucleotide - reduced + Trans-3-cis-11-vacceoyl-[acyl-carrier protein] -> Nicotinamide adenine dinucleotide + Cis-octadec-11-enoyl-[acyl-carrier protein] (n-C18:1) | cytosol | 1.3.1.9 | fabI [ECD_01265] | -
EAR181y: Enoyl-[acyl-carrier-protein] reductase (NADPH) (n-C18:1) | H+ + Nicotinamide adenine dinucleotide phosphate - reduced + Trans-3-cis-11-vacceoyl-[acyl-carrier protein] -> Nicotinamide adenine dinucleotide phosphate + Cis-octadec-11-enoyl-[acyl-carrier protein] (n-C18:1) | cytosol | 1.3.1.10 | fabI [ECD_01265] | -
AACPS3: Acyl-[acyl-carrier-protein] synthetase  (n-C16:0) | Acyl carrier protein + ATP + Hexadecanoate (n-C16:0) -> AMP + Palmitoyl-ACP (n-C16:0ACP) + Diphosphate | cytosol | 6.2.1.20 | aas [ECD_02684] and acpP [ECD_01090] | -
FA160ACPHi: Fatty-acyl-ACP hydrolase | H2O + Palmitoyl-ACP (n-C16:0ACP) -> Acyl carrier protein + H+ + Hexadecanoate (n-C16:0) | cytosol | 3.1.2.14 | yajB [ECD_00352] | -
AACPS4: Acyl-[acyl-carrier-protein] synthetase  (n-C16:1) | Acyl carrier protein + ATP + Hexadecenoate (n-C16:1) -> AMP + Cis-hexadec-9-enoyl-[acyl-carrier protein] (n-C16:1) + Diphosphate | cytosol | - | aas [ECD_02684] and acpP [ECD_01090] | -
FA161ACPHi: Fatty-acyl-ACP hydrolase | H2O + Cis-hexadec-9-enoyl-[acyl-carrier protein] (n-C16:1) -> Acyl carrier protein + H+ + Hexadecenoate (n-C16:1) | cytosol | 3.1.2.14 | yajB [ECD_00352] | -
AACPS5: Acyl-[acyl-carrier-protein] synthetase  (n-C18:1) | Acyl carrier protein + ATP + Octadecenoate (n-C18:1) -> AMP + Cis-octadec-11-enoyl-[acyl-carrier protein] (n-C18:1) + Diphosphate | cytosol | - | aas [ECD_02684] and acpP [ECD_01090] | -
AACPS6: Acyl-[acyl-carrier-protein] synthetase  (n-C18:0) | Acyl carrier protein + ATP + Octadecanoate (n-C18:0) -> AMP + Octadecanoyl-ACP (n-C18:0ACP) + Diphosphate | cytosol | 6.2.1.20 | aas [ECD_02684] and acpP [ECD_01090] | -
AACPS7: Acyl-[acyl-carrier-protein] synthetase  (n-C12:0) | Acyl carrier protein + ATP + Dodecanoate (n-C12:0) -> AMP + Dodecanoyl-ACP (n-C12:0ACP) + Diphosphate | cytosol | 6.2.1. | aas [ECD_02684] and acpP [ECD_01090] | -
FA120ACPHi: Fatty-acyl-ACP hydrolase | Dodecanoyl-ACP (n-C12:0ACP) + H2O -> Acyl carrier protein + Dodecanoate (n-C12:0) + H+ | cytosol | 3.1.2.21 | yajB [ECD_00352] | -
AACPS8: Acyl-[acyl-carrier-protein] synthetase  (n-C10:0) | Acyl carrier protein + ATP + Decanoate (n-C10:0) -> AMP + Decanoyl-ACP (n-C10:0ACP) + Diphosphate | cytosol | 6.2.1.20 | aas [ECD_02684] and acpP [ECD_01090] | -
FA100ACPHi: Fatty-acyl-ACP hydrolase | Decanoyl-ACP (n-C10:0ACP) + H2O -> Acyl carrier protein + Decanoate (n-C10:0) + H+ | cytosol | 3.1.2.21 | yajB [ECD_00352] | -
AACPS9: Acyl-[acyl-carrier-protein] synthetase  (n-C8:0) | Acyl carrier protein + ATP + Octanoate (n-C8:0) -> AMP + Octanoyl-ACP (n-C8:0ACP) + Diphosphate | cytosol | 6.2.1. | aas [ECD_02684] and acpP [ECD_01090] | -
FA80ACPHi: Fatty-acyl-ACP hydrolase | H2O + Octanoyl-ACP (n-C8:0ACP) -> Acyl carrier protein + H+ + Octanoate (n-C8:0) | cytosol | 3.1.2.21 | yajB [ECD_00352] | -
AACPS1: Acyl-[acyl-carrier-protein] synthetase (n-C14:0) | Acyl carrier protein + ATP + Tetradecanoate (n-C14:0) -> AMP + Myristoyl-ACP (n-C14:0ACP) + Diphosphate | cytosol | 6.2.1.20 | aas [ECD_02684] and acpP [ECD_01090] | -
FA140ACPHi: Fatty-acyl-ACP hydrolase | H2O + Myristoyl-ACP (n-C14:0ACP) -> Acyl carrier protein + H+ + Tetradecanoate (n-C14:0) | cytosol | 3.1.2.14 | yajB [ECD_00352] | -
EAR161y: Enoyl-[acyl-carrier-protein] reductase (NADPH) (n-C16:1) | H+ + Nicotinamide adenine dinucleotide phosphate - reduced + Trans-3-cis-9-palmitoleoyl-[acyl-carrier protein] -> Cis-hexadec-9-enoyl-[acyl-carrier protein] (n-C16:1) + Nicotinamide adenine dinucleotide phosphate | cytosol | 1.3.1.10 | fabI [ECD_01265] | -
FA141ACPHi: Fatty-acyl-ACP hydrolase | H2O + Cis-tetradec-7-enoyl-[acyl-carrier protein] (n-C14:1) -> Acyl carrier protein + H+ + Tetradecenoate (n-C14:1) | cytosol | 3.1.2.14 | yajB [ECD_00352] | -
EAR160y: Enoyl-[acyl-carrier-protein] reductase (NADPH) (n-C16:0) | H+ + Nicotinamide adenine dinucleotide phosphate - reduced + Trans-Hexadec-2-enoyl-[acyl-carrier protein] -> Nicotinamide adenine dinucleotide phosphate + Palmitoyl-ACP (n-C16:0ACP) | cytosol | 1.3.1.10 | fabI [ECD_01265] | -
EAR140y: Enoyl-[acyl-carrier-protein] reductase (NADPH) (n-C14:0) | H+ + Nicotinamide adenine dinucleotide phosphate - reduced + Trans-Tetradec-2-enoyl-[acyl-carrier protein] -> Myristoyl-ACP (n-C14:0ACP) + Nicotinamide adenine dinucleotide phosphate | cytosol | 2.3.1.86 | fabI [ECD_01265] | -
EAR120y: Enoyl-[acyl-carrier-protein] reductase (NADPH) (n-C12:0) | H+ + Nicotinamide adenine dinucleotide phosphate - reduced + Trans-Dodec-2-enoyl-[acyl-carrier protein] -> Dodecanoyl-ACP (n-C12:0ACP) + Nicotinamide adenine dinucleotide phosphate | cytosol | 2.3.1.86 | fabI [ECD_01265] | -
EAR100y: Enoyl-[acyl-carrier-protein] reductase (NADPH) (n-C10:0) | H+ + Nicotinamide adenine dinucleotide phosphate - reduced + Trans-Dec-2-enoyl-[acyl-carrier protein] -> Decanoyl-ACP (n-C10:0ACP) + Nicotinamide adenine dinucleotide phosphate | cytosol | 2.3.1.86 | fabI [ECD_01265] | -
T2DECAI: Trans-2-decenoyl-ACP isomerase | Trans-Dec-2-enoyl-[acyl-carrier protein] <-> Cis-dec-3-enoyl-[acyl-carrier protein] (n-C10:1) | cytosol | - | fabA [ECD_00958] | -
3OAS121: 3-oxoacyl-[acyl-carrier-protein] synthase (n-C12:1) | Cis-dec-3-enoyl-[acyl-carrier protein] (n-C10:1) + H+ + Malonyl-[acyl-carrier protein] -> 3-oxo-cis-dodec-5-enoyl-[acyl-carrier protein] + Acyl carrier protein + CO2 | cytosol | 2.3.1.41 | fabB [ECD_02248] | -
3OAR121: 3-oxoacyl-[acyl-carrier-protein] reductase (n-C12:1) | 3-oxo-cis-dodec-5-enoyl-[acyl-carrier protein] + H+ + Nicotinamide adenine dinucleotide phosphate - reduced -> (R)-3-hydroxy-cis-dodec-5-enoyl-[acyl-carrier protein] + Nicotinamide adenine dinucleotide phosphate | cytosol | 1.1.1.100 | fabG [ECD_01089] | -
3HAD121: 3-hydroxyacyl-[acyl-carrier-protein] dehydratase (n-C12:1) | (R)-3-hydroxy-cis-dodec-5-enoyl-[acyl-carrier protein] -> H2O + Trans-3-cis-5-dodecenoyl-[acyl-carrier protein] | cytosol | 4.2.1.61 | fabZ [ECD_00178] or fabA [ECD_00958] | -
EAR121x: Enoyl-[acyl-carrier-protein] reductase (NADH) (n-C12:1) | H+ + Nicotinamide adenine dinucleotide - reduced + Trans-3-cis-5-dodecenoyl-[acyl-carrier protein] -> Cis-dodec-5-enoyl-[acyl-carrier protein] (n-C12:1) + Nicotinamide adenine dinucleotide | cytosol | 1.3.1.9 | fabI [ECD_01265] | -
3OAS141: 3-oxoacyl-[acyl-carrier-protein] synthase (n-C14:1) | Cis-dodec-5-enoyl-[acyl-carrier protein] (n-C12:1) + H+ + Malonyl-[acyl-carrier protein] -> 3-oxo-cis-myristol-7-eoyl-[acyl-carrier protein] + Acyl carrier protein + CO2 | cytosol | 2.3.1.41 | fabB [ECD_02248] | -
3OAR141: 3-oxoacyl-[acyl-carrier-protein] reductase (n-C14:1) | 3-oxo-cis-myristol-7-eoyl-[acyl-carrier protein] + H+ + Nicotinamide adenine dinucleotide phosphate - reduced -> (R)-3-hydroxy-cis-myristol-7-eoyl-[acyl-carrier protein] + Nicotinamide adenine dinucleotide phosphate | cytosol | 1.1.1.100 | fabG [ECD_01089] | -
3HAD141: 3-hydroxyacyl-[acyl-carrier-protein] dehydratase (n-C14:1) | (R)-3-hydroxy-cis-myristol-7-eoyl-[acyl-carrier protein] -> H2O + Trans-3-cis-7-myristoleoyl-[acyl-carrier protein] | cytosol | 4.2.1.61 | fabA [ECD_00958] or fabZ [ECD_00178] | -
EAR141x: Enoyl-[acyl-carrier-protein] reductase (NADH) (n-C14:1) | H+ + Nicotinamide adenine dinucleotide - reduced + Trans-3-cis-7-myristoleoyl-[acyl-carrier protein] -> Nicotinamide adenine dinucleotide + Cis-tetradec-7-enoyl-[acyl-carrier protein] (n-C14:1) | cytosol | 1.3.1.9 | fabI [ECD_01265] | -
EAR141y: Enoyl-[acyl-carrier-protein] reductase (NADPH) (n-C14:1) | H+ + Nicotinamide adenine dinucleotide phosphate - reduced + Trans-3-cis-7-myristoleoyl-[acyl-carrier protein] -> Nicotinamide adenine dinucleotide phosphate + Cis-tetradec-7-enoyl-[acyl-carrier protein] (n-C14:1) | cytosol | 1.3.1.10 | fabI [ECD_01265] | -
EAR121y: Enoyl-[acyl-carrier-protein] reductase (NADPH) (n-C12:1) | H+ + Nicotinamide adenine dinucleotide phosphate - reduced + Trans-3-cis-5-dodecenoyl-[acyl-carrier protein] -> Cis-dodec-5-enoyl-[acyl-carrier protein] (n-C12:1) + Nicotinamide adenine dinucleotide phosphate | cytosol | 1.3.1.10 | fabI [ECD_01265] | -
EAR80y: Enoyl-[acyl-carrier-protein] reductase (NADPH) (n-C8:0) | H+ + Nicotinamide adenine dinucleotide phosphate - reduced + Trans-Oct-2-enoyl-[acyl-carrier protein] -> Nicotinamide adenine dinucleotide phosphate + Octanoyl-ACP (n-C8:0ACP) | cytosol | 2.3.1.86 | fabI [ECD_01265] | -
EAR60y: Enoyl-[acyl-carrier-protein] reductase (NADPH) (n-C6:0) | H+ + Nicotinamide adenine dinucleotide phosphate - reduced + Trans-Hex-2-enoyl-[acyl-carrier protein] -> Hexanoyl-ACP (n-C6:0ACP) + Nicotinamide adenine dinucleotide phosphate | cytosol | 2.3.1.86 | fabI [ECD_01265] | -
EAR40y: Enoyl-[acyl-carrier-protein] reductase (NADPH) (n-C4:0) | But-2-enoyl-[acyl-carrier protein] + H+ + Nicotinamide adenine dinucleotide phosphate - reduced -> Butyryl-ACP (n-C4:0ACP) + Nicotinamide adenine dinucleotide phosphate | cytosol | 2.3.1.86 | fabI [ECD_01265] | -
ALAALAr: D-alanine-D-alanine ligase (reversible) | 2 D-Alanine + ATP <-> ADP + D-Alanyl-D-alanine + H+ + Phosphate | cytosol | 6.3.2.4 | ddlA [ECD_00328] or ddlB [ECD_00093] | -
UGMDDS: UDP-N-acetylmuramoyl-L-alanyl-D-glutamyl-meso-2,6-diaminopimeloyl-D-alanyl-D-alanine synthetase | D-Alanyl-D-alanine + ATP + UDP-N-acetylmuramoyl-L-alanyl-D-gamma-glutamyl-meso-2,6-diaminopimelate -> ADP + H+ + Phosphate + UDP-N-acetylmuramoyl-L-alanyl-D-glutamyl-meso-2,6-diaminopimeloyl-D-alanyl-D-alanine | cytosol | 6.3.2.10 | murF [ECD_00087] | -
PAPPT3: Phospho-N-acetylmuramoyl-pentapeptide-transferase (meso-2,6-diaminopimelate) | Undecaprenyl phosphate + UDP-N-acetylmuramoyl-L-alanyl-D-glutamyl-meso-2,6-diaminopimeloyl-D-alanyl-D-alanine -> Undecaprenyl-diphospho-N-acetylmuramoyl-L-alanyl-D-glutamyl-meso-2,6-diaminopimeloyl-D-alanyl-D-alanine + UMP | cytosol | 2.7.8.13 | mraY [ECD_00088] | -
UAGPT3: UDP-N-acetylglucosamine-N-acetylmuramyl-(pentapeptide)pyrophosphoryl-undecaprenol N-acetylglucosamine transferase | UDP-N-acetyl-D-glucosamine + Undecaprenyl-diphospho-N-acetylmuramoyl-L-alanyl-D-glutamyl-meso-2,6-diaminopimeloyl-D-alanyl-D-alanine -> H+ + Undecaprenyl-diphospho-N-acetylmuramoyl-(N-acetylglucosamine)-L-ala-D-glu-meso-2,6-diaminopimeloyl-D-ala-D-ala + UDP | cytosol | 2.4.1.227 | murG [ECD_00091] | -
ETHAAL: Ethanolamine ammonia-lyase | Ethanolamine -> Acetaldehyde + Ammonium | cytosol | 4.3.1.7 | eutC [ECD_02340] and eutB [ECD_02341] | -
FACOAL100t2pp: Fatty-acid-CoA ligase (decanoate transport via vectoral Co-A coupling) | ATP [cytosol] + Coenzyme A [cytosol] + Decanoate (n-C10:0) [periplasm] + H+ [periplasm] -> AMP [cytosol] + Decanoyl-CoA (n-C10:0CoA) [cytosol] + H+ [cytosol] + Diphosphate [cytosol] | several | - | fadD [ECD_01775] or ydiD [ECD_01670] | -
FACOAE100: Fatty-acid-CoA thioesterase (decanoate) | Decanoyl-CoA (n-C10:0CoA) + H2O -> Coenzyme A + Decanoate (n-C10:0) + H+ | cytosol | 3.1.2.2 | tesB [ECD_00404] | -
FACOAL120t2pp: Fatty-acid-CoA ligase (dodecanoate transport via vectoral Co-A coupling) | ATP [cytosol] + Coenzyme A [cytosol] + Dodecanoate (n-C12:0) [periplasm] + H+ [periplasm] -> AMP [cytosol] + Dodecanoyl-CoA (n-C12:0CoA) [cytosol] + H+ [cytosol] + Diphosphate [cytosol] | several | - | ydiD [ECD_01670] or fadD [ECD_01775] | -
FACOAE120: Fatty-acid-CoA thioesterase (dodecanoate) | Dodecanoyl-CoA (n-C12:0CoA) + H2O -> Coenzyme A + Dodecanoate (n-C12:0) + H+ | cytosol | 3.1.2.2 | tesB [ECD_00404] | -
FACOAL140t2pp: Fatty-acid-CoA ligase (tetradecanoate transport via vectoral Co-A coupling) | ATP [cytosol] + Coenzyme A [cytosol] + H+ [periplasm] + Tetradecanoate (n-C14:0) [periplasm] -> AMP [cytosol] + H+ [cytosol] + Diphosphate [cytosol] + Tetradecanoyl-CoA (n-C14:0CoA) [cytosol] | several | - | ydiD [ECD_01670] or fadD [ECD_01775] | -
FACOAE140: Fatty-acid-CoA thioesterase (tetradecanoate) | H2O + Tetradecanoyl-CoA (n-C14:0CoA) -> Coenzyme A + H+ + Tetradecanoate (n-C14:0) | cytosol | 3.1.2.2 | tesB [ECD_00404] | -
FACOAL141t2pp: Fatty-acid-CoA ligase (tetradecenoate transport via vectoral Co-A coupling) | ATP [cytosol] + Coenzyme A [cytosol] + H+ [periplasm] + Tetradecenoate (n-C14:1) [periplasm] -> AMP [cytosol] + H+ [cytosol] + Diphosphate [cytosol] + Tetradecenoyl-CoA (n-C14:1CoA) [cytosol] | several | - | ydiD [ECD_01670] or fadD [ECD_01775] | -
FACOAE141: Fatty-acid-CoA thioesterase (tetradecenoate) | H2O + Tetradecenoyl-CoA (n-C14:1CoA) -> Coenzyme A + H+ + Tetradecenoate (n-C14:1) | cytosol | - | tesB [ECD_00404] | -
FACOAL160t2pp: Fatty-acid-CoA ligase (hexadecanoate transport via vectoral Co-A coupling) | ATP [cytosol] + Coenzyme A [cytosol] + H+ [periplasm] + Hexadecanoate (n-C16:0) [periplasm] -> AMP [cytosol] + H+ [cytosol] + Palmitoyl-CoA (n-C16:0CoA) [cytosol] + Diphosphate [cytosol] | several | - | ydiD [ECD_01670] or fadD [ECD_01775] | -
FACOAE160: Fatty-acid-CoA thioesterase (hexadecanoate) | H2O + Palmitoyl-CoA (n-C16:0CoA) -> Coenzyme A + H+ + Hexadecanoate (n-C16:0) | cytosol | 3.1.2.22, 3.1.2.2 | tesB [ECD_00404] | -
FACOAL161t2pp: Fatty-acid-CoA ligase (hexadecenoate transport via vectoral Co-A coupling) | ATP [cytosol] + Coenzyme A [cytosol] + H+ [periplasm] + Hexadecenoate (n-C16:1) [periplasm] -> AMP [cytosol] + H+ [cytosol] + Hexadecenoyl-CoA (n-C16:1CoA) [cytosol] + Diphosphate [cytosol] | several | - | fadD [ECD_01775] or ydiD [ECD_01670] | -
FACOAE161: Fatty-acid-CoA thioesterase (hexadecenoate) | H2O + Hexadecenoyl-CoA (n-C16:1CoA) -> Coenzyme A + H+ + Hexadecenoate (n-C16:1) | cytosol | - | tesB [ECD_00404] | -
FACOAL180t2pp: Fatty-acid-CoA ligase (octadecanoate transport via vectoral Co-A coupling) | ATP [cytosol] + Coenzyme A [cytosol] + H+ [periplasm] + Octadecanoate (n-C18:0) [periplasm] -> AMP [cytosol] + H+ [cytosol] + Diphosphate [cytosol] + Stearoyl-CoA (n-C18:0CoA) [cytosol] | several | - | ydiD [ECD_01670] or fadD [ECD_01775] | -
FACOAE180: Fatty-acid-CoA thioesterase (octadecanoate) | H2O + Stearoyl-CoA (n-C18:0CoA) -> Coenzyme A + H+ + Octadecanoate (n-C18:0) | cytosol | 3.1.2.2 | tesB [ECD_00404] | -
FACOAL181t2pp: Fatty-acid-CoA ligase (octadecenoate transport via vectoral Co-A coupling) | ATP [cytosol] + Coenzyme A [cytosol] + H+ [periplasm] + Octadecenoate (n-C18:1) [periplasm] -> AMP [cytosol] + H+ [cytosol] + Octadecenoyl-CoA (n-C18:1CoA) [cytosol] + Diphosphate [cytosol] | several | - | fadD [ECD_01775] or ydiD [ECD_01670] | -
FACOAE181: Fatty-acid-CoA thioesterase (octadecenoate) | H2O + Octadecenoyl-CoA (n-C18:1CoA) -> Coenzyme A + H+ + Octadecenoate (n-C18:1) | cytosol | - | tesB [ECD_00404] | -
FACOAL60t2pp: Fatty-acid-CoA ligase (hexanoate transport via vectoral Co-A coupling) | ATP [cytosol] + Coenzyme A [cytosol] + H+ [periplasm] + Hexanoate (n-C6:0) [periplasm] -> AMP [cytosol] + H+ [cytosol] + Hexanoyl-CoA (n-C6:0CoA) [cytosol] + Diphosphate [cytosol] | several | - | fadD [ECD_01775] or ydiD [ECD_01670] | -
FACOAE60: Fatty-acid-CoA thioesterase (hexanoate) | H2O + Hexanoyl-CoA (n-C6:0CoA) -> Coenzyme A + H+ + Hexanoate (n-C6:0) | cytosol | - | tesB [ECD_00404] | -
FACOAL80t2pp: Fatty-acid-CoA ligase (octanoate transport via vectoral Co-A coupling) | ATP [cytosol] + Coenzyme A [cytosol] + H+ [periplasm] + Octanoate (n-C8:0) [periplasm] -> AMP [cytosol] + H+ [cytosol] + Octanoyl-CoA (n-C8:0CoA) [cytosol] + Diphosphate [cytosol] | several | - | fadD [ECD_01775] or ydiD [ECD_01670] | -
FACOAE80: Fatty-acid-CoA thioesterase (octanoate) | H2O + Octanoyl-CoA (n-C8:0CoA) -> Coenzyme A + H+ + Octanoate (n-C8:0) | cytosol | - | tesB [ECD_00404] | -
G1PACT: Glucosamine-1-phosphate N-acetyltransferase | Acetyl-CoA + D-Glucosamine 1-phosphate -> N-Acetyl-D-glucosamine 1-phosphate + Coenzyme A + H+ | cytosol | 2.3.1.4, 2.3.1.157 | glmU [ECD_03614] | -
UAGDP: UDP-N-acetylglucosamine diphosphorylase | N-Acetyl-D-glucosamine 1-phosphate + H+ + UTP -> Diphosphate + UDP-N-acetyl-D-glucosamine | cytosol | 2.7.7.23 | glmU [ECD_03614] | -
ACGAMT: UDP-N-acetylglucosamine:undecaprenylphosphate N-acetylglucosamine -1-phosphate transferase | UDP-N-acetyl-D-glucosamine + Undecaprenyl phosphate -> UMP + Undecaprenyl diphospho N-acetyl-glucosamine | cytosol | - | rfe [ECD_03662] | -
ACMAMUT: UDP-N-acetyl-D-mannosaminuronic acid transferase | UDP-N-acetyl-D-mannosaminouronate + Undecaprenyl diphospho N-acetyl-glucosamine -> H+ + UDP + Undecaprenyl-diphospho-N-acetylglucosamine-N-acetylmannosaminuronate | cytosol | 2.4.1.180 | wecG [ECD_03673] | -
AADDGT: DTDP-N-4-acetamido-4,6-dideoxy-D-galactose transferase | DTDP-4-acetamido-4,6-dideoxy-D-galactose + Undecaprenyl-diphospho-N-acetylglucosamine-N-acetylmannosaminuronate -> DTDP + H+ + Undecaprenyl-diphospho N-acetylglucosamine-N-acetylmannosaminuronate-N-acetamido-4,6-dideoxy-D-galactose | cytosol | 2.4.1.325 | rffT [ECD_03671] | -
UAG2E: UDP-N-acetylglucosamine 2-epimerase | UDP-N-acetyl-D-glucosamine <-> UDP-N-acetyl-D-mannosamine | cytosol | 5.1.3.14 | wecB [ECD_03664] | -
UACMAMO: UDP-N-acetyl-D-mannosamine oxidoreductase | H2O + 2 Nicotinamide adenine dinucleotide + UDP-N-acetyl-D-mannosamine -> 3 H+ + 2 Nicotinamide adenine dinucleotide - reduced + UDP-N-acetyl-D-mannosaminouronate | cytosol | 1.1.1.336 | wecC [ECD_03665] | -
UAGCVT: UDP-N-acetylglucosamine 1-carboxyvinyltransferase | Phosphoenolpyruvate + UDP-N-acetyl-D-glucosamine -> Phosphate + UDP-N-acetyl-3-O-(1-carboxyvinyl)-D-glucosamine | cytosol | 2.5.1.7 | murA [ECD_03054] | -
UAPGR: UDP-N-acetylenolpyruvoylglucosamine reductase | H+ + Nicotinamide adenine dinucleotide phosphate - reduced + UDP-N-acetyl-3-O-(1-carboxyvinyl)-D-glucosamine -> Nicotinamide adenine dinucleotide phosphate + UDP-N-acetylmuramate | cytosol | 1.3.1.98 | murB [ECD_03853] | -
UAMAS: UDP-N-acetylmuramoyl-L-alanine synthetase | L-Alanine + ATP + UDP-N-acetylmuramate -> ADP + H+ + Phosphate + UDP-N-acetylmuramoyl-L-alanine | cytosol | 6.3.2.8 | murC [ECD_00092] | -
UAMAGS: UDP-N-acetylmuramoyl-L-alanyl-D-glutamate synthetase | ATP + D-Glutamate + UDP-N-acetylmuramoyl-L-alanine -> ADP + H+ + Phosphate + UDP-N-acetylmuramoyl-L-alanyl-D-glutamate | cytosol | 6.3.2.9 | murD [ECD_00089] | -
UAAGDS: UDP-N-acetylmuramoyl-L-alanyl-D-glutamyl-meso-2,6-diaminopimelate synthetase | Meso-2,6-Diaminoheptanedioate + ATP + UDP-N-acetylmuramoyl-L-alanyl-D-glutamate -> ADP + H+ + Phosphate + UDP-N-acetylmuramoyl-L-alanyl-D-gamma-glutamyl-meso-2,6-diaminopimelate | cytosol | 6.3.2.13 | murE [ECD_00086] | -
G1PTT: Glucose-1-phosphate thymidylyltransferase | DTTP + D-Glucose 1-phosphate + H+ -> DTDPglucose + Diphosphate | cytosol | 2.7.7.24 | rfbA [ECD_01945] or rffH [ECD_03667] | -
TDPGDH: DTDPglucose 4,6-dehydratase | DTDPglucose -> DTDP-4-dehydro-6-deoxy-D-glucose + H2O | cytosol | 4.2.1.46 | rffG [ECD_03666] or rfbB [ECD_01947] | -
TDPAGTA: DTDP-4-amino-4,6-dideoxy-D-glucose transaminase | DTDP-4-dehydro-6-deoxy-D-glucose + L-Glutamate -> 2-Oxoglutarate + DTDP-4-amino-4,6-dideoxy-D-galactose | cytosol | 2.6.1.59 | wecE [ECD_03669] | -
TDPADGAT: DTDP-4-amino-4,6-dideoxy-D-glucose acetyltransferase | Acetyl-CoA + DTDP-4-amino-4,6-dideoxy-D-galactose -> Coenzyme A + DTDP-4-acetamido-4,6-dideoxy-D-galactose + H+ | cytosol | 2.3.1.210 | wecD [ECD_03668] | -
GF6PTA: Glutamine-fructose-6-phosphate transaminase | D-Fructose 6-phosphate + L-Glutamine -> D-Glucosamine 6-phosphate + L-Glutamate | cytosol | 2.6.1.16 | glmS [ECD_03613] | -
PGAMT: Phosphoglucosamine mutase | D-Glucosamine 1-phosphate <-> D-Glucosamine 6-phosphate | cytosol | 5.4.2.10 | glmM [ECD_03041] | -
GLUR: Glutamate racemase | D-Glutamate <-> L-Glutamate | cytosol | 5.1.1.3 | murI [ECD_03852] | -
GALUi: UTP-glucose-1-phosphate uridylyltransferase (irreversible) | D-Glucose 1-phosphate + H+ + UTP -> Diphosphate + UDPglucose | cytosol | 2.7.7.9, 2.7.7.64 | galU [ECD_01212] | -
UDPGD: UDPglucose 6-dehydrogenase | H2O + 2 Nicotinamide adenine dinucleotide + UDPglucose -> 3 H+ + 2 Nicotinamide adenine dinucleotide - reduced + UDP-D-glucuronate | cytosol | 1.1.1.22 | ugd [ECD_01930] | -
MI1PP: Myo-inositol 1-phosphatase | H2O + 1D-myo-Inositol 1-phosphate -> Myo-Inositol + Phosphate | cytosol | 3.1.3.25 | suhB [ECD_02425] | -
TDPDRR: DTDP-4-dehydrorhamnose reductase | DTDP-4-dehydro-6-deoxy-L-mannose + H+ + Nicotinamide adenine dinucleotide phosphate - reduced -> DTDP-L-rhamnose + Nicotinamide adenine dinucleotide phosphate | cytosol | 1.1.1.133 | rfbD [ECD_01946] | -
UDCPDP: Undecaprenyl-diphosphatase | H2O + Undecaprenyl diphosphate -> H+ + Phosphate + Undecaprenyl phosphate | cytosol | - | ybjG [ECD_00808] or pgpB [ECD_01255] or uppP [ECD_02927] | -
UPLA4NT: Undecaprenyl phosphate 4-amino-4-deoxy L-arabinose synthase | Undecaprenyl phosphate + Uridine 5''-diphospho-{beta}-4-deoxy-4-amino-L-arabinose -> Undecaprenyl phosphate-4-amino-4-deoxy-L-arabinose + UDP | cytosol | - | yfbF [ECD_02180] | -
UDCPDPpp: Undecaprenyl-diphosphatase (periplasm) | H2O + Undecaprenyl diphosphate -> H+ + Phosphate + Undecaprenyl phosphate | periplasm | - | pgpB [ECD_01255] or uppP [ECD_02927] or ybjG [ECD_00808] | -
GDMANE: GDP-4-dehydro-6-deoxy-D-mannose epimerase | GDP-4-dehydro-6-deoxy-D-mannose -> GDP-4-oxo-L-fucose | cytosol | 5 | wcaG [ECD_01958] | -
GOFUCR: GDP-4-oxo-L-fucose reductase | GDP-4-oxo-L-fucose + H+ + Nicotinamide adenine dinucleotide phosphate - reduced -> GDP-L-fucose + Nicotinamide adenine dinucleotide phosphate | cytosol | 1.1.1.271 | wcaG [ECD_01958] | -
GDPMNH: GDP-mannose mannosyl hydrolase | GDP-D-mannose + H2O -> GDP + H+ + D-Mannose | cytosol | - | wcaH [ECD_01957] | -
GDPMNP: GDP-mannose phyrophosphatase | GDP-D-mannose + H2O -> GMP + 2 H+ + D-Mannose 1-phosphate | cytosol | 3.6.1.-, 3.6.1.21 | yffH [ECD_02358] | -
MAN1PT2: Mannose-1-phosphate guanylyltransferase (GDP) | GDP + H+ + D-Mannose 1-phosphate -> GDP-D-mannose + Phosphate | cytosol | 2.7.7.22 | cpsB [ECD_01955] | -
GMAND: GDP-D-mannose dehydratase | GDP-D-mannose -> GDP-4-dehydro-6-deoxy-D-mannose + H2O | cytosol | 4.2.1.47 | gmd [ECD_01959] | -